IZUMO2
Organism: Homo sapiens
Identifier: Q6UXV1
Protein name: Izumo sperm-egg fusion protein 2

Regulation collected from pathway and interaction resources:
- ATM (Serine-protein kinase ATM) acts on IZUMO2 [SPIKE; PMID 17525332]

Intercellular roles and location: cell surface ligand, intracellular, plasma membrane transmembrane, transmembrane